Organism: Homo sapiens
Category: Metabolite Pathway / Drug Action

Description
Pheniramine is an antihistamine used to treat allergic rhinitis and pruritus. H1-antihistamines interfere with the agonist action of histamine at the H1 receptor and are administered to attenuate inflammatory process in order to treat conditions such as allergic rhinitis, allergic conjunctivitis, and urticaria. H1-antihistamines act on H1 receptors in T-cells to inhibit the immune response, in blood vessels to constrict dilated blood vessels, and in smooth muscles of lungs and intestines to relax those muscles. H1-antihistamines interfere with the agonist action of histamine at the H1 receptor and are administered to attenuate inflammatory process in order to treat conditions such as allergic rhinitis, allergic conjunctivitis, and urticaria. Reducing the activity of the NF-κB immune response transcription factor through the phospholipase C and the phosphatidylinositol (PIP2) signalling pathways also decreases antigen presentation and the expression of pro-inflammatory cytokines, cell adhesion molecules, and chemotactic factors. Furthermore, lowering calcium ion concentration leads to increased mast cell stability which reduces further histamine release. First-generation antihistamines readily cross the blood-brain barrier and cause sedation and other adverse central nervous system (CNS) effects (e.g. nervousness and insomnia). Second-generation antihistamines are more selective for H1-receptors of the peripheral nervous system (PNS) and do not cross the blood-brain barrier. Consequently, these newer drugs elicit fewer adverse drug reactions.

Proteins
Nuclear factor NF-kappa-B p105 subunit (NFKB1, P19838); Inositol 1,4,5-trisphosphate receptor type 1 (ITPR1, Q14643); Protein kinase C alpha type (PRKCA, P17252); Voltage-dependent P/Q-type calcium channel subunit alpha-1A (CACNA1A, O00555); Voltage-dependent L-type calcium channel subunit beta-1 (CACNB1, Q02641); Voltage-dependent calcium channel subunit alpha-2/delta-2 (CACNA2D2, Q9NY47); Histamine H1 receptor (HRH1, P35367); Phospholipase

Genes in the diagram
PRKCB, GNAQ, PLCB1

Compounds and other labels in the diagram
Antigen; Calcium; diacylglycerol; Histamine; Inhibition; Inositol 1,4,5-trisphosphate; Pheniramine; Phosphatidylinositol 4,5-bisphosphate; Protein

References
PMID 22035879, PMID 7913608, PMID 2174351, PMID 31869110, PMID 11118617, PMID 10760467, PMID 9628581, PMID 7945203, PMID 7852357, PMID 7500840, PMID 11176968, PMID 10049321, PMID 8898206, PMID 1385409, PMID 1309651, PMID 7916667, PMID 9880589, PMID 10766861, PMID 10762351

Pathway: Pheniramine H1-Antihistamine Immune Response Action Pathway (SMP0175091)